Caption: A. Oligosaccharide Glc3Man9GlcNAc2 (G3M9) is transferred to Asn residues on nascent polypeptides by oligosaccharyltransferase. Lettering a–n indicates the order of addition of the monosaccharides during in vivo synthesis of the Dolichol-PP-Glc3Man9GlcNAc2 precursor. Arm A, B and C indicate the oligosaccharide branch. During biosynthesis residues a–g are added on the cytosolic face of the ER membrane from nucleotide-sugar precursors, while residues h–n are added from Dol-P-Glc or Dol-P-Man precursors after the oligosaccharide has flipped across the membrane. B. After glycan transfer to proteins, Glucosidase I (GI) removes glucose n, Glucosidase II (GII) removes glucose m and l, and UDP-Glc:glycoprotein glucosyltransferase (UGGT) adds glucose l. ER mannosidases may remove mannoseI and k. Monoglucosylated N-glycans are able to interact with ER lectins calnexin (CNX) and/or calreticulin (CRT). ER mannosidase I (ERManI) (MNSI in yeasts) acts as a timer of permanence of glycoproteins in the ER and removes residue I generating M8B. Subsequently, ERManI or other ER mannosidases (probably EDEM in mammals or Htm1in yeasts) may remove residue k, generating M7. Demannosylated glycans constitute the ERAD signal. Dotted lines are used to indicate that GII activity is reduced toward demmanosylated species.
Paper: Glucosidase II and MRH-domain containing proteins in the secretory pathway. Cecilia D’Alessio, et al. Curr Protein Pept Sci. ;16(1):31-48. PMC4411176, Figure 1
Pathway figure: Glucosidase II and MRH-domain containing proteins in the secretory pathway
